Pathway figure: Methylation cycle
Paper: The Metabolic Burden of Methyl Donor Deficiency with Focus on the Betaine Homocysteine Methyltransferase Pathway. Rima Obeid. Nutrients. 2013 Sep;5(9):3481-3495. PMC3798916, F1
Text mining of the figure suggests these Homo sapiens genes: BHMT, CBS, HLA-DRB1, PEMT

Caption: Methylation cycle. BHMT: betaine homocysteine methyltransferase, CBS: cystathionine beta synthase, DMG: dimethylglycine, Hcy: homocysteine, MAT: l-methionine S-adenosyltransferase, MS: methionine synthase, PEMT: phosphatidylethanolamine methyltransferase, 5-MTHF: 5-methyltetrahydrofolate, SAH: S-adenosylhomocysteine, SAM: S-adenosylmethionine, THF: tetrahydrofolate.
